Relations of Homo sapiens ADAM3A in Comparative Toxicogenomics Database, through Pathway Commons
Pathway Commons computed the links between genes from records about chemicals. Many just mean that two genes share a chemical or a treatment in the cited papers.

ADAM3A has its expression controlled by TP53 [PMID 15016801].
ADAM3A is affected by 5-fluorouracil; Zinc deficiency [PMID 18356318]; benzo[a]pyrene [PMID 27901495]; pesticide [PMID 30248838].